gnrh3 (ZFIN:ZDB-GENE-030724-4)
Organism: Danio rerio
Type: Gene Ontology causal activity model

Annotated activities:
- gnrh3 acts causally upstream of or within camera-type eye development [PMID 16934393]
- gnrh3 acts causally upstream of or within brain development [PMID 16934393]